N-(deoxyguanosin-8-yl)-2-amino-1-methyl-6-phenylimidazo(4,5-b)pyridine
Cricetulus griseus, Comparative Toxicogenomics Database, MeSH C078255

Interactions in context:
- [2-hydroxyamino-1-methyl-6-phenylimidazo(4,5-b)pyridine results in increased abundance of N-(deoxyguanosin-8-yl)-2-amino-1-methyl-6-phenylimidazo(4,5-b)pyridine] which results in increased mutagenesis of DHFR gene (PMID 8199311)
